SNORD75 (Homo sapiens): relations recorded in Comparative Toxicogenomics Database

SNORD75 is affected by (-)-epigallocatechin 3-gallate [PMID 22079256]; Securinine [PMID 32662633]; bisphenol A [PMID 29275510]; cadmium dichloride [PMID 26314618]; nickel atom [PMID 23195993]; potassium chromate [PMID 22079256]; sodium arsenite [PMID 25266719]; valproic acid [PMID 29154799].